4alpha-methyl-cholesta-8,14-dienol (cpd24474) in ModelSEED biochemistry

formula C28H46O, charge 0, mass 398.0; SMILES CC(C)CCC[C@@H](C)[C@H]1CC=C2C3=C(CC[C@@]21C)[C@@]1(C)CC[C@H](O)[C@@H](C)[C@@H]1CC3; InChIKey OUCINTVMAVITJZ-HESBYNJASA-N

Synonyms: 4alpha-methylcholesta-8,14-dien-3beta-ol

MetaCyc CPD-4183

Formed in:
- O2 + Reduced flavin + 4alpha-formyl-14alpha-methyl-cholesta-8-enol <=> H2O + Formate + 2 H+ + Flavin + 4alpha-methyl-cholesta-8,14-dienol (rxn57175)
- NADP + 4alpha-methyl-cholesta-8-enol <=> NADPH + H+ + 4alpha-methyl-cholesta-8,14-dienol (rxn57231)
- 3 O2 + 3 Reduced flavin + 4alpha,14alpha-dimethyl-cholesta-8-enol <=> 4 H2O + Formate + 4 H+ + 3 Flavin + 4alpha-methyl-cholesta-8,14-dienol (rxn58640)